L-threonyl-[peptidyl-carrier protein] (cpd42981) in ModelSEED biochemistry

Formed in:
- ATP + L-Threonine + holo-[peptidyl-carrier protein] <=> PPi + AMP + L-threonyl-[peptidyl-carrier protein] (rxn55106)
- L-threonyl-AMP + holo-[peptidyl-carrier protein] <=> AMP + L-threonyl-[peptidyl-carrier protein] (rxn55107)
Consumed in:
- O2 + 2-Oxoglutarate + H+ + Cl- + L-threonyl-[peptidyl-carrier protein] <=> H2O + CO2 + Succinate + 4-chloro-L-threonyl-[peptidyl-carrier protein] (rxn54165)